Lipopolysaccharide Biosynthesis Recycling in Escherichia coli O157:H7 str. EC4115
Subsystem of iECH74115_1262, a genome-scale metabolic model of Escherichia coli O157:H7 str. EC4115. It holds 2 reactions and 6 genes.

1. Phosphoethanolamine lipid IVa transport via vector periplasm to extracellular
   Periplasmic lipid A binding protein + 1' Phosphoethanolamin lipidIVa => 1' Phosphoethanolamin lipidIVa  (periplasm)
   Genes: (lptB [ECH74115_4523] and ECH74115_5783 and ECH74115_5784) or (lptB [ECH74115_4523] and ECH74115_5783 and ECH74115_5784 and ECH74115_4521)

2. Phosphoethanolamine lipid IVa transport via vector periplasm to extracellular
   1' Phosphoethanolamin lipidIVa [periplasm] => Periplasmic lipid A binding protein [periplasm] + 1' Phosphoethanolamin lipidIVa [extracellular space]
   Genes: imp [ECH74115_0060] and ECH74115_0730